Folate metabolism (part 2 of 2)
Organism: Homo sapiens. WikiPathways WP176.
Classified as: folate metabolic pathway

- Goriely S et al. (2006) Interferon regulatory factor 3 is involved in Toll-like receptor 4 (TLR4)- and TLR3-induced IL-12p35 gene activation. Blood. PMID 16219795
- Videla LA et al. (2006) Insulin resistance and oxidative stress interdependency in non-alcoholic fatty liver disease. Trends Mol Med. PMID 17049925
- Bütikofer P et al. (1993) Generation of phosphatidic acid during calcium-loading of human erythrocytes. Evidence for a phosphatidylcholine-hydrolyzing phospholipase D. Eur J Biochem. PMID 8386626
- Brigelius-Flohé R (1999) Tissue-specific functions of individual glutathione peroxidases. Free Radic Biol Med. PMID 10569628
- Draus E et al. (1990) Isolation and characterization of the human liver ethanolamine kinase. Biochim Biophys Acta. PMID 2167130
- Santhanam U et al. (1991) Repression of the interleukin 6 gene promoter by p53 and the retinoblastoma susceptibility gene product. Proc Natl Acad Sci U S A. PMID 1652755
- https://analysis.ingenuity.com/ Prostaglandin and Leukotriene Metabolism Ingenuity software.
- Evans P et al. (1999) Free radicals and hearing. Cause, consequence, and criteria. Ann N Y Acad Sci. PMID 10842581
- Cipollone F et al. (2008) Cyclooxygenase and prostaglandin synthases in atherosclerosis: recent insights and future perspectives. Pharmacol Ther. PMID 18420277
- Marnett LJ (1999) Lipid peroxidation-DNA damage by malondialdehyde. Mutat Res. PMID 10064852
- Bose R et al. (2000) Measurement of ceramide synthase activity. Methods Enzymol. PMID 10914032
- Waterham HR et al. (2001) Mutations in the 3beta-hydroxysterol Delta24-reductase gene cause desmosterolosis, an autosomal recessive disorder of cholesterol biosynthesis. Am J Hum Genet. PMID 11519011
- Faust JR et al. (1979) Squalene synthetase activity in human fibroblasts: regulation via the low density lipoprotein receptor. Proc Natl Acad Sci U S A. PMID 228272
- Hiscott J et al. (1993) Characterization of a functional NF-kappa B site in the human interleukin 1 beta promoter: evidence for a positive autoregulatory loop. Mol Cell Biol. PMID 8413223
- Johnsen IB et al. (2006) Toll-like receptor 3 associates with c-Src tyrosine kinase on endosomes to initiate antiviral signaling. EMBO J. PMID 16858407
- Traber MG (2007) Vitamin E regulatory mechanisms. Annu Rev Nutr. PMID 17439363
- Galijasevic S et al. (2006) Myeloperoxidase metabolizes thiocyanate in a reaction driven by nitric oxide. Biochemistry. PMID 16430221
- Schnurr K et al. (1996) The selenoenzyme phospholipid hydroperoxide glutathione peroxidase controls the activity of the 15-lipoxygenase with complex substrates and preserves the specificity of the oxygenation products. J Biol Chem. PMID 8617728
- Kalpakcioglu B et al. (2008) The interrelation of glutathione reductase, catalase, glutathione peroxidase, superoxide dismutase, and glucose-6-phosphate in the pathogenesis of rheumatoid arthritis. Clin Rheumatol. PMID 17912575
- Voelker DR (1997) Phosphatidylserine decarboxylase. Biochim Biophys Acta. PMID 9370338
- Lykidis A et al. (1997) The role of CDP-diacylglycerol synthetase and phosphatidylinositol synthase activity levels in the regulation of cellular phosphatidylinositol content. J Biol Chem. PMID 9407135
- Hosaka K et al. (1992) Cloning of a human choline kinase cDNA by complementation of the yeast cki mutation. FEBS Lett. PMID 1618328
- WikiPathways Selenoproteins http://www.wikipathways.org/index.php/Pathway:Homo_sapiens:Selenoproteins.
- Abello N et al. (2009) Protein tyrosine nitration: selectivity, physicochemical and biological consequences, denitration, and proteomics methods for the identification of tyrosine-nitrated proteins. J Proteome Res. PMID 19415921
- Helgerud P et al. (1981) Acyl-CoA:cholesterol acyltransferase in human small intestine: its activity and some properties of the enzymic reaction. J Lipid Res. PMID 6113262
- Mayer O Jr et al. (2002) The effects of folate supplementation on some coagulation parameters and oxidative status surrogates. Eur J Clin Pharmacol. PMID 11956665
- Zamocky M et al. (2008) Evolution of catalases from bacteria to humans. Antioxid Redox Signal. PMID 18498226
- Bailey JM et al. (1983) Characterization of 11-HETE and 15-HETE, together with prostacyclin, as major products of the cyclooxygenase pathway in cultured rat aorta smooth muscle cells. J Lipid Res. PMID 6418841
- Watanabe K (2002) Prostaglandin F synthase. Prostaglandins Other Lipid Mediat. PMID 12432932
- Minkes M et al. (1977) Cyclic adenosine 3',5'-monophosphate inhibits the availability of arachidonate to prostaglandin synthetase in human platelet suspensions. J Clin Invest. PMID 190267
- Traupe H et al. (2000) The Conradi-Hünermann-Happle syndrome is caused by mutations in the gene that encodes a 8- 7 sterol isomerase and is biochemically related to the CHILD syndrome. Eur J Dermatol. PMID 10980461
- Olivier LM et al. (1999) Characterization of phosphomevalonate kinase: chromosomal localization, regulation, and subcellular targeting. J Lipid Res. PMID 10191291
- Abate A et al. (2000) Synergistic inhibition of cyclooxygenase-2 expression by vitamin E and aspirin. Free Radic Biol Med. PMID 11121721
- Simmons DL et al. (2004) Cyclooxygenase isozymes: the biology of prostaglandin synthesis and inhibition. Pharmacol Rev. PMID 15317910
- Köhrle J et al. (2005) Selenium, the thyroid, and the endocrine system. Endocr Rev. PMID 16174820
- Bertran N et al. (2005) Diet and lifestyle are associated with serum C-reactive protein concentrations in a population-based study. J Lab Clin Med. PMID 15668660
- Morrow JD et al. (1996) The isoprostanes. Current knowledge and directions for future research. Biochem Pharmacol.. PMID 8534261
- Liu YY et al. (1999) Expression of glucosylceramide synthase, converting ceramide to glucosylceramide, confers adriamycin resistance in human breast cancer cells. J Biol Chem. PMID 9873062
- Kryukov GV et al. (2003) Characterization of mammalian selenoproteomes. Science. PMID 12775843
- Hoey L et al. (2009) Studies of biomarker responses to intervention with vitamin B-12: a systematic review of randomized controlled trials. Am J Clin Nutr. PMID 19403638
- Sala A et al. (1990) Leukotriene E4 elimination and metabolism in normal human subjects. J Biol Chem. PMID 2174886
- Lu C et al. (2006) Identification and characterization of selenoprotein K: an antioxidant in cardiomyocytes. FEBS Lett. PMID 16962588
- Lucock M (2000) Folic acid: nutritional biochemistry, molecular biology, and role in disease processes. Mol Genet Metab. PMID 11001804
- Adams RL et al. (2009) Review article: Coagulation cascade and therapeutics update: relevance to nephrology. Part 1: Overview of coagulation, thrombophilias and history of anticoagulants. Nephrology (Carlton). PMID 19674315
- Petersen Shay K et al. (2008) Is alpha-lipoic acid a scavenger of reactive oxygen species in vivo? Evidence for its initiation of stress signaling pathways that promote endogenous antioxidant capacity. IUBMB Life.. PMID 18409172
- Sandrine A et al. (2009) Selenoproteins and protection against oxidative stress: selenoprotein N as a novel player at the crossroads of redox signalling and calcium homeostasis. Antioxid Redox Signal. PMID 19769461
- Aksoy E et al. (2005) Inhibition of phosphoinositide 3-kinase enhances TRIF-dependent NF-kappa B activation and IFN-beta synthesis downstream of Toll-like receptor 3 and 4. Eur J Immunol. PMID 15940673
- Wilson A, Platt R, Wu Q, Leclerc D, Christensen B, Yang H, Gravel RA, Rozen R (1999) A common variant in methionine synthase reductase combined with low cobalamin (vitamin B12) increases risk for spina bifida. Molecular genetics and metabolism. PMID 10444342
- Brigelius-Flohé R (2006) Glutathione peroxidases and redox-regulated transcription factors. Biol Chem. PMID 17081103
- Bandarian V et al. (2002) Domain alternation switches B(12)-dependent methionine synthase to the activation conformation. Nat Struct Biol.. PMID 11731805
- Son YH et al. (2008) Roles of MAPK and NF-kappaB in interleukin-6 induction by lipopolysaccharide in vascular smooth muscle cells. J Cardiovasc Pharmacol. PMID 18209571
- Burk RF et al. (2003) Selenoprotein metabolism and function: evidence for more than one function for selenoprotein P. J Nutr. PMID 12730456
- Yamauchi Y et al. (2007) Plasma membrane rafts complete cholesterol synthesis by participating in retrograde movement of precursor sterols. J Biol Chem. PMID 17916561
- Smith WL et al. (2001) Why there are two cyclooxygenase isozymes. J Clin Invest. PMID 11413152
- Shen W et al. (2008) Inhibition of TLR activation and up-regulation of IL-1R-associated kinase-M expression by exogenous gangliosides. J Immunol. PMID 18354163
- Guzik TJ et al. (2003) Nitric oxide and superoxide in inflammation and immune regulation. J Physiol Pharmacol. PMID 14726604
- Borzutzky A et al. (2009) Reversible severe combined immunodeficiency phenotype secondary to a mutation of the proton-coupled folate transporter. Clin Immunol. PMID 19740703
- Wu C et al. (2009) Should D-dimer testing be used to predict the risk of recurrence after discontinuation of anticoagulant therapy for a first unprovoked episode of venous thromboembolism? Pol Arch Med Wewn. PMID 19413181
- Eklund CM (2009) Proinflammatory cytokines in CRP baseline regulation. Adv Clin Chem. PMID 19803417
- Spassieva S et al. . PMID 16951403
- Goldstein JL et al. (1973) Familial hypercholesterolemia: identification of a defect in the regulation of 3-hydroxy-3-methylglutaryl coenzyme A reductase activity associated with overproduction of cholesterol. Proc Natl Acad Sci U S A. PMID 4355366
- Houssa B et al. (1997) Cloning of a novel human diacylglycerol kinase (DGKtheta) containing three cysteine-rich domains, a proline-rich region, and a pleckstrin homology domain with an overlapping Ras-associating domain. J Biol Chem. PMID 9099683
- Bleys J et al. (2007) Serum selenium and diabetes in U.S. adults. Diabetes Care. PMID 17392543
- Deo AK et al. (2008) Identification of human hepatic cytochrome p450 enzymes involved in the biotransformation of cholic and chenodeoxycholic acid. Drug Metab Dispos. PMID 18583509
- Horrobin DF (1993) Fatty acid metabolism in health and disease: the role of delta-6-desaturase. Am J Clin Nutr. PMID 8386433
- Cheng JB et al. (2003) Molecular genetics of 3beta-hydroxy-Delta5-C27-steroid oxidoreductase deficiency in 16 patients with loss of bile acid synthesis and liver disease. J Clin Endocrinol Metab. PMID 12679481
- Verrax J et al. (2008) The controversial place of vitamin C in cancer treatment. Biochem Pharmacol. PMID 18938145
- Galton DJ (1968) Lipogenesis in human adipose tissue. J Lipid Res. PMID 5637427
- Fernandes-Costa F: Metz J. (1982) Vitamin B12 binders (transcobalamins) in serum. Crit Rev Clin Lab Sci.. PMID 6295699
- Kilpatrick L et al. (1991) Inhibition of human neutrophil superoxide generation by alpha 1-antichymotrypsin. J Immunol. PMID 1848582
- Guimarães MJ et al. (1996) Identification of a novel selD homolog from eukaryotes, bacteria, and archaea: is there an autoregulatory mechanism in selenocysteine metabolism? Proc Natl Acad Sci U S A. PMID 8986768
- Wu D et al. (1998) Age-associated increase in PGE2 synthesis and COX activity in murine macrophages is reversed by vitamin E. Am J Physiol. PMID 9730949
- Nitahara Y et al. (1999) Purification and characterization of rat sterol 14-demethylase P450 (CYP51) expressed in Escherichia coli. J Biochem. PMID 10544287
- Panee J et al. . PMID 17526492
- Moore SA et al. (1995) Docosahexaenoic acid synthesis in human skin fibroblasts involves peroxisomal retroconversion of tetracosahexaenoic acid. J Lipid Res. PMID 8656081
- Bender DA (1983) Biochemistry of tryptophan in health and disease. Mol Aspects Med. PMID 6371429
- McKinley MC et al. (2002) Effect of riboflavin supplementation on plasma homocysteine in elderly people with low riboflavin status. Eur J Clin Nutr. PMID 12209373
- Pyne S et al. (2000) Sphingosine 1-phosphate signalling in mammalian cells. Biochem J. PMID 10880336
- Agaugué S et al. (2006) 1-Methyl-tryptophan can interfere with TLR signaling in dendritic cells independently of IDO activity. J Immunol. PMID 16887964
- Fowler B. (2005) Homocysteine: overview of biochemistry, molecular biology, and role in disease processes. Semin Vasc Med. PMID 16047261
- Ho AW et al. (2008) Tumor necrosis factor-alpha up-regulates the expression of CCL2 and adhesion molecules of human proximal tubular epithelial cells through MAPK signaling pathways. Immunobiology. PMID 18656701
- Hansel A et al. (2005) Heterogeneity and function of mammalian MSRs: enzymes for repair, protection and regulation. Biochim Biophys Acta. PMID 15680232
- Edmondson DE et al. (2001) The covalent FAD of monoamine oxidase: structural and functional role and mechanism of the flavinylation reaction. Antioxid Redox Signal. PMID 11761328
- Saavedra WF et al. (2002) Imbalance between xanthine oxidase and nitric oxide synthase signaling pathways underlies mechanoenergetic uncoupling in the failing heart. Circ Res. PMID 11861418
- Schöneich C (2005) Methionine oxidation by reactive oxygen species: reaction mechanisms and relevance to Alzheimer's disease. Biochim Biophys Acta. PMID 15680219
- Yasutomi M et al. (2005) Erythromycin differentially inhibits lipopolysaccharide- or poly(I:C)-induced but not peptidoglycan-induced activation of human monocyte-derived dendritic cells. J Immunol. PMID 16339544
- Nilsson A et al. (2006) Absorption and lipoprotein transport of sphingomyelin. J Lipid Res. PMID 16251722
- Bierbach H (1980) Studies on long chain fatty acid:CoA ligase from human small intestine. Gut. PMID 7429333
- Yang P et al. (2004) Formation and antiproliferative effect of prostaglandin E(3) from eicosapentaenoic acid in human lung cancer cells. J Lipid Res. PMID 14993240
- Waterham HR et al. (1998) Smith-Lemli-Opitz syndrome is caused by mutations in the 7-dehydrocholesterol reductase gene. Am J Hum Genet. PMID 9683613
- Schäfer M et al. (2008) Oxidative stress in normal and impaired wound repair. Pharmacol Res. PMID 18617006
- Bills TK et al. (1977) Selective release of archidonic acid from the phospholipids of human platelets in response to thrombin. J Clin Invest. PMID 874074
- Arnér ES et al. (1996) Efficient reduction of lipoamide and lipoic acid by mammalian thioredoxin reductase. Biochem Biophys Res Commun. PMID 8769129
- Zhao R et al. (2008) The proton-coupled folate transporter: impact on pemetrexed transport and on antifolates activities compared with the reduced folate carrier. Mol Pharmacol. PMID 18524888
- Goetzl EJ et al. (1979) Generation of unique mono-hydroxy-eicosatetraenoic acids from arachidonic acid by human neutrophils. J Exp Med. PMID 458381
- Xie S et al. (2001) Reactive oxygen species-induced phosphorylation of p53 on serine 20 is mediated in part by polo-like kinase-3. J Biol Chem. PMID 11447225
- Paradisi G et al. (2004) Endothelial function in post-menopausal women: effect of folic acid supplementation. Hum Reprod. PMID 15016776
- Huwyler J et al. (1991) Transformation of 5-hydroperoxyeicosatetraenoic acid into dihydroxy- and cysteinyl-leukotrienes by rat hepatocytes: effects of glutathione. Mol Pharmacol. PMID 1848655
- Anderson ME et al. (1982) Interconversion of leukotrienes catalyzed by purified gamma-glutamyl transpeptidase: concomitant formation of leukotriene D4 and gamma-glutamyl amino acids. Proc Natl Acad Sci U S A. PMID 6122208
- Bowser PA et al. (1978) Sphingomyelinase in pig and human epidermis. J Invest Dermatol. PMID 25935
- http://lpi.oregonstate.edu/infocenter/vitamins/vitaminB6/ Vitamin B 6 Linus Paulin institute.
- Abu-Soud HM et al. (2000) Nitric oxide is a physiological substrate for mammalian peroxidases. J Biol Chem. PMID 11090610
- Lu J et al. (2009) Selenoproteins. J Biol Chem. PMID 18757362
- Betsholtz IH et al. (1995) Cytochrome P450 CYP27-catalyzed oxidation of C27-steroid into C27-acid. J Steroid Biochem Mol Biol. PMID 7577714
- Miyazaki M et al. (2008) Impaired cytokine response in myeloid dendritic cells in chronic hepatitis C virus infection regardless of enhanced expression of Toll-like receptors and retinoic acid inducible gene-I. J Med Virol. PMID 18428149
- Reilly IA et al. (1987) Inhibition of thromboxane formation in vivo and ex vivo: implications for therapy with platelet inhibitory drugs. Blood. PMID 3790723
- Bohnenkamp HR et al. (2007) Synergism of Toll-like receptor-induced interleukin-12p70 secretion by monocyte-derived dendritic cells is mediated through p38 MAPK and lowers the threshold of T-helper cell type 1 responses. Cell Immunol. PMID 17927969
- Manieri W et al. (2007) Human glycinamide ribonucleotide transformylase: active site mutants as mechanistic probes. Biochemistry. PMID 17198385
- Mamalakis G et al. (1998) Anxiety and adipose essential fatty acid precursors for prostaglandin E1 and E2. J Am Coll Nutr. PMID 9627909
- Bakovic M et al. (2007) Metabolic and molecular aspects of ethanolamine phospholipid biosynthesis: the role of CTP:phosphoethanolamine cytidylyltransferase (Pcyt2). Biochem Cell Biol. PMID 17612623
- Ahlberg J et al. (1979) Hepatic cholesterol metabolism in normo- and hyperlipidemic patients with cholesterol gallstones. J Lipid Res. PMID 374662
- Paz K et al. (1997) A molecular basis for insulin resistance. Elevated serine/threonine phosphorylation of IRS-1 and IRS-2 inhibits their binding to the juxtamembrane region of the insulin receptor and impairs their ability to undergo insulin-induced tyrosine phosphorylation. J Biol Chem. PMID 9368067
- Leonard S et al. (1986) Localization of the gene encoding 3-hydroxy-3-methylglutaryl-coenzyme A synthase to human chromosome 5. Proc Natl Acad Sci U S A. PMID 2870496
- Levin G et al. (2002) Differential metabolism of dihomo-gamma-linolenic acid and arachidonic acid by cyclo-oxygenase-1 and cyclo-oxygenase-2: implications for cellular synthesis of prostaglandin E1 and prostaglandin E2. Biochem J. PMID 11939906
- Singh U et al. (2005) Vitamin E, oxidative stress, and inflammation. Annu Rev Nutr.. PMID 16011463
- Malle E et al. (2006) Modification of low-density lipoprotein by myeloperoxidase-derived oxidants and reagent hypochlorous acid. Biochim Biophys Acta. PMID 16698314
- Singh S et al. (2007) Properties of an unusual heme cofactor in PLP-dependent cystathionine beta-synthase. Nat Prod Rep. PMID 17534535
- Tomohiro S et al. (2008) Purification and characterization of human phosphatidylserine synthase 1 and 2. Biochem J. PMID 19014349
- Lewis GF et al. (2005) New insights into the regulation of HDL metabolism and reverse cholesterol transport. Circ Res. PMID 15976321
- Guan ZZ et al. (1999) Activity of phosphatidylethanolamine-N-methyltransferase in brain affected by Alzheimer's disease. Neurochem Int. PMID 10100195
- Neumann D et al. (2007) The death domain of IRAK-1: an oligomerization domain mediating interactions with MyD88, Tollip, IRAK-1, and IRAK-4. Biochem Biophys Res Commun. PMID 17276401
- Nakamura MT et al. (2004) Structure, function, and dietary regulation of delta6, delta5, and delta9 desaturases. Annu Rev Nutr. PMID 15189125
- Basu S. (2004) Isoprostanes: novel bioactive products of lipid peroxidation. Free Radic Res.. PMID 15104204
- Mancini JA et al. (1993) 5-lipoxygenase-activating protein is an arachidonate binding protein. FEBS Lett. PMID 8440384
- Maccarrone M et al. (2001) Vitamin E suppresses 5-lipoxygenase-mediated oxidative stress in peripheral blood mononuclear cells of hemodialysis patients regardless of administration route. Am J Kidney Dis. PMID 11325678
- Skacel N et al. (2005) Identification of amino acids required for the functional up-regulation of human dihydrofolate reductase protein in response to antifolate Treatment. J Biol Chem. PMID 15817466
- Shimojo T et al. (1976) Sphingolipid base metabolism. Stereospecific uptake of proton in the enzymatic conversion of sphinganine 1-phosphate to ethanolamine 1-phosphate. J Biol Chem. PMID 932041
- Jeong D et al. (2002) Selenoprotein W is a glutathione-dependent antioxidant in vivo. FEBS Lett. PMID 12062442
- Arbogast S et al. (2009) Oxidative stress in SEPN1-related myopathy: from pathophysiology to treatment. Ann Neurol. PMID 19557870
- Hahn FM et al. (1996) Human isopentenyl diphosphate: dimethylallyl diphosphate isomerase: overproduction, purification, and characterization. Arch Biochem Biophys. PMID 8806705
- Basu S (2008) F2-isoprostanes in human health and diseases: from molecular mechanisms to clinical implications. Antioxid Redox Signal. PMID 18522490
- Proctor PH. (1996) Free radicals, uric acid, and human disease. Free Radic Biol Med.. PMID 8846925
- Puig-Kröger A et al. (2009) Folate receptor beta is expressed by tumor-associated macrophages and constitutes a marker for M2 anti-inflammatory/regulatory macrophages. Cancer Res. PMID 19951991
- Nava VE et al. (2000) Functional characterization of human sphingosine kinase-1. FEBS Lett. PMID 10802064
- Finkelstein JD (1998) The metabolism of homocysteine: pathways and regulation. Eur J Pediatr. PMID 9587024
- Leclerc D et al. (1996) Human methionine synthase: cDNA cloning and identification of mutations in patients of the cblG complementation group of folate/cobalamin disorders. Hum Mol Genet.. PMID 8968737
- Al-Obaidi MK et al. (2000) Relationships between homocysteine, factor VIIa, and thrombin generation in acute coronary syndromes. Circulation. PMID 10653827
- White BA et al. (1981) Cofactor requiremets for 7 alpha-dehydroxylation of cholic and chenodeoxycholic acid in cell extracts of the intestinal anaerobic bacterium, Eubacterium species V.P.I. 13708. J Lipid Res. PMID 7276750
- Remoli ME et al. (2007) NF-{kappa}B is required for STAT-4 expression during dendritic cell maturation. J Leukoc Biol. PMID 17046972
- Lykidis A et al. (2001) Overexpression of a mammalian ethanolamine-specific kinase accelerates the CDP-ethanolamine pathway. J Biol Chem. PMID 11044454
- Kimura M et al. (1983) Purification and characterization of amino-acid N-choloyltransferase from human liver. Hoppe Seylers Z Physiol Chem. PMID 6884990
- Kryukov GV et al. (2002) Selenoprotein R is a zinc-containing stereo-specific methionine sulfoxide reductase. Proc Natl Acad Sci U S A.. PMID 11929995
- MacDonald IA et al. (1982) Formation of ursodeoxycholic acid from chenodeoxycholic acid by a 7 beta-hydroxysteroid dehydrogenase-elaborating Eubacterium aerofaciens strain cocultured with 7 alpha-hydroxysteroid dehydrogenase-elaborating organisms. Appl Environ Microbiol. PMID 6758698
- Ho TC et al. (2008) 15-deoxy-Delta(12,14)-prostaglandin J2 induces vascular endothelial cell apoptosis through the sequential activation of MAPKS and p53. J Biol Chem. PMID 18718914
- Zhang C et al. (2001) Homocysteine induces programmed cell death in human vascular endothelial cells through activation of the unfolded protein response. J Biol Chem. PMID 11447214
- Denis D et al. (1982) Synthesis and biological activities of leukotriene F4 and leukotriene F4 sulfone. Prostaglandins.. PMID 6300970
- Hasan UA et al. (2007) Cell proliferation and survival induced by Toll-like receptors is antagonized by type I IFNs. Proc Natl Acad Sci U S A. PMID 17463087
- Jakobsson A et al. (2006) Fatty acid elongases in mammals: their regulation and roles in metabolism. Prog Lipid Res. PMID 16564093
- Peters KL et al. (2002) IRF-3-dependent, NFkappa B- and JNK-independent activation of the 561 and IFN-beta genes in response to double-stranded RNA. Proc Natl Acad Sci U S A. PMID 11972054
- Stoffel W et al. . PMID 4386961
- Hussein O et al. (1997) Dietary selenium increases cellular glutathione peroxidase activity and reduces the enhanced susceptibility to lipid peroxidation of plasma and low-density lipoprotein in kidney transplant recipients. Transplantation. PMID 9075838
- Gao Y et al. (2004) Regulation of the selenoprotein SelS by glucose deprivation and endoplasmic reticulum stress - SelS is a novel glucose-regulated protein. FEBS Lett. PMID 15063746
- Witkowska AM et al. (2003) A study on soluble intercellular adhesion molecule-1 and selenium in patients with rheumatoid arthritis complicated by vasculitis. Clin Rheumatol. PMID 14677018
- Kimura T et al. (2005) Simultaneous determination of unbound thyroid hormones in human plasma using high performance frontal analysis with electrochemical detection. J Pharm Biomed Anal. PMID 15925209
- Feng Q et al. (2009) Human S-adenosylhomocysteine hydrolase: common gene sequence variation and functional genomic characterization. J Neurochem. PMID 19619139
- Schöneich C (2005) Methionine oxidation by reactive oxygen species: reaction mechanisms and relevance to Alzheimer's disease. Biochim Biophys Acta. PMID 15680219
- Izzo AA et al. (2009) Basal and Fasting/Refeeding-regulated Tissue Levels of Endogenous PPAR-alpha Ligands in Zucker Rats. Obesity (Silver Spring). PMID 19521349
- Vásquez-Vivar J (2009) Tetrahydrobiopterin, superoxide, and vascular dysfunction. Free Radic Biol Med. PMID 19628033
- Semnani RT et al. (2008) Inhibition of TLR3 and TLR4 function and expression in human dendritic cells by helminth parasites. Blood. PMID 18541719
- Kraveka JM et al. (2007) Involvement of dihydroceramide desaturase in cell cycle progression in human neuroblastoma cells. J Biol Chem. PMID 17283068
- Sica A et al. (1992) The c-rel protooncogene product c-Rel but not NF-kappa B binds to the intronic region of the human interferon-gamma gene at a site related to an interferon-stimulable response element. Proc Natl Acad Sci U S A. PMID 1542667
- Lööf L et al. (1978) Enzymatic sulphation of bile salts in human liver. Biochim Biophys Acta. PMID 698243
- Hammons AL et al. (2009) Folate/homocysteine phenotypes and MTHFR 677C>T genotypes are associated with serum levels of monocyte chemoattractant protein-1. Clin Immunol. PMID 19625220
- Zheng L et al. (2004) Apolipoprotein A-I is a selective target for myeloperoxidase-catalyzed oxidation and functional impairment in subjects with cardiovascular disease. J Clin Invest. PMID 15314690
- Jackowski S et al. (2005) CTP: Phosphocholine cytidylyltransferase: paving the way from gene to membrane. J Biol Chem. PMID 15536089
- Shchedrina VA et al. (2009) Structure-function relationships, physiological roles and evolution of mammalian ER-resident selenoproteins. Antioxid Redox Signal. PMID 19747065
- Holleran WM et al. . PMID 2246616
- Chatterjee S et al. (1987) UDPgalactose:glucosylceramide beta 1----4-galactosyltransferase activity in human proximal tubular cells from normal and familial hypercholesterolemic homozygotes. Biochim Biophys Acta. PMID 3099851
- Schaap D et al. (1990) Purification, cDNA-cloning and expression of human diacylglycerol kinase. FEBS Lett. PMID 2175712
- Ivanov A et al. (2009) Genetic variants in phosphatidylethanolamine N-methyltransferase and methylenetetrahydrofolate dehydrogenase influence biomarkers of choline metabolism when folate intake is restricted. J Am Diet Assoc. PMID 19167960
- https://analysis.ingenuity.com/ Arachidonic Acid Metabolism Ingenuity sofware.
- Doo YC et al. (2005) Associations between C-reactive protein and circulating cell adhesion molecules in patients with unstable angina undergoing coronary intervention and their clinical implication. Clin Cardiol. PMID 15704532
- Schnedl WJ et al. . PMID 11307174
- Araya Z et al. (1999) 6alpha-hydroxylation of taurochenodeoxycholic acid and lithocholic acid by CYP3A4 in human liver microsomes. Biochim Biophys Acta. PMID 10216279
- May JM et al. (1997) Reduction of dehydroascorbate to ascorbate by the selenoenzyme thioredoxin reductase. J Biol Chem. PMID 9278416
- Matsukura S et al. (2006) Synthetic double-stranded RNA induces multiple genes related to inflammation through Toll-like receptor 3 depending on NF-kappaB and/or IRF-3 in airway epithelial cells. Clin Exp Allergy. PMID 16911361
- Ferguson AD et al. (2006) NMR structures of the selenoproteins Sep15 and SelM reveal redox activity of a new thioredoxin-like family. J Biol Chem. PMID 16319061
- Das UN (2003) Folic acid says NO to vascular diseases. Nutrition. PMID 12831960
- Giera M et al. (2008) Lathosterol side chain amides: a new class of human lathosterol oxidase inhibitors. Steroids. PMID 18164739
- Wang LH et al. (2002) Thromboxane synthase: structure and function of protein and gene. Prostaglandins Other Lipid Mediat. PMID 12432933
- Chen Y et al. (1998) Expression and characterization of human group V phospholipase A2. Biochim Biophys Acta. PMID 9767110
- Taki T et al. (1981) Phospholipase D from rat brain. Methods Enzymol. PMID 7278682
- Chen D et al. (2006) Identification and functional characterization of hCLS1, a human cardiolipin synthase localized in mitochondria. Biochem J. PMID 16716149
- (1998) Food and Nutrition Board, Institute of Medicine. Vitamin B6. Dietary Reference Intakes: Thiamin, Riboflavin, Niacin, Vitamin B6, Vitamin B12, Pantothenic Acid, Biotin, and Choline. Washington D.C.: National Academies Press.
- Isseroff RR et al. . PMID 2448410
- Vladimir Kery et al. (1998) Binding of Pyridoxal 5'-Phosphate to the Heme Protein Human Cystathionine -Synthase Biochemistry..
- Correa-Cerro LS et al. (2005) 3beta-hydroxysterol Delta7-reductase and the Smith-Lemli-Opitz syndrome. Mol Genet Metab. PMID 15670717
- Papp LV et al. (2007) From selenium to selenoproteins: synthesis, identity, and their role in human health. Antioxid Redox Signal. PMID 17508906
- Hammarström S (1983) Leukotrienes. Annu Rev Biochem. PMID 6311078
- Baker CH et al. (1995) Molecular cloning of the human gene encoding lanosterol synthase from a liver cDNA library. Biochem Biophys Res Commun. PMID 7639730
- Murakami M et al. (2002) Prostaglandin E synthase. Prostaglandins Other Lipid Mediat. PMID 12432931
- Shigenaga MK et al. (1989) Urinary 8-hydroxy-2'-deoxyguanosine as a biological marker of in vivo oxidative DNA damage. Proc Natl Acad Sci U S A. PMID 2602371
- Cuebas DA et al. (2002) The role of alpha-methylacyl-CoA racemase in bile acid synthesis. Biochem J. PMID 11964182
- Leung DW et al. (1998) Molecular cloning of two alternatively spliced forms of human phosphatidic acid phosphatase cDNAs that are differentially expressed in normal and tumor cells. DNA Cell Biol. PMID 9570154
- Steinbrenner H et al. (2009) Protection against reactive oxygen species by selenoproteins. Biochim Biophys Acta. PMID 19268692
- Powis G et al. (2001) Properties and biological activities of thioredoxins. Annu Rev Pharmacol Toxicol. PMID 11264458
- Cao S et al. (2006) NF-kappaB1 (p50) homodimers differentially regulate pro- and anti-inflammatory cytokines in macrophages. J Biol Chem. PMID 16835236
- Struys EA et al. (2000) Determination of S-adenosylmethionine and S-adenosylhomocysteine in plasma and cerebrospinal fluid by stable-isotope dilution tandem mass spectrometry. Clin Chem. PMID 11017945
- Momoi T et al. (1982) Substrate-specificities of acid and alkaline ceramidases in fibroblasts from patients with Farber disease and controls. Biochem J. PMID 6814427
- Joensen AM et al. (2009) Dietary intake of total marine n-3 polyunsaturated fatty acids, eicosapentaenoic acid, docosahexaenoic acid and docosapentaenoic acid and the risk of acute coronary syndrome - a cohort study. Br J Nutr. PMID 19825219
- Niwa Y et al. (1986) Phospholipid transmethylation and choline phosphotransferase in microsomal fraction of human diseased liver. J Hepatol. PMID 3013986
- Korotkov KV et al. (2002) Mammalian selenoprotein in which selenocysteine (Sec) incorporation is supported by a new form of Sec insertion sequence element. Mol Cell Biol. PMID 11839807
- Johnson J et al. (2007) Protein kinase Calpha is involved in interferon regulatory factor 3 activation and type I interferon-beta synthesis. J Biol Chem. PMID 17296604
- Whanger PD (2009) Selenoprotein expression and function-Selenoprotein W. Biochim Biophys Acta. PMID 19464347
- Lucock M et al. (2000) Altered folate metabolism and disposition in mothers affected by a spina bifida pregnancy: influence of 677c -->t methylenetetrahydrofolate reductase and 2756a -->g methionine synthase genotypes. Mol Genet Metab. PMID 10833329
- Gustafsson J (1985) Bile acid synthesis during development. Mitochondrial 12 alpha-hydroxylation in human fetal liver. J Clin Invest. PMID 3919061
- Esmon CT (2000) Does inflammation contribute to thrombotic events? Haemostasis. PMID 11251339
- Hesse-Bähr K et al. (2000) The influence of the cytokines Il-1beta and INFgamma on the expression of selenoproteins in the human hepatocarcinoma cell line HepG2. Biofactors. PMID 10705969
- Smith WL (2005) Cyclooxygenases, peroxide tone and the allure of fish oil. Curr Opin Cell Biol. PMID 15780594
- Gao Y et al. (2006) Activation of the selenoprotein SEPS1 gene expression by pro-inflammatory cytokines in HepG2 cells. Cytokine. PMID 16574427
- http://lpi.oregonstate.edu/infocenter/vitamins/fa/ Folic acid Linus Pauling Institute.
- Kainou T et al. (1999) Identification of the GGPS1 genes encoding geranylgeranyl diphosphate synthases from mouse and human. Biochim Biophys Acta. PMID 10101267
- Selhub J. (1999) Homocysteine metabolism. Annu Rev Nutr.. PMID 10448523
- Bjørke Monsen AL et al. (2001) Determinants of cobalamin status in newborns. Pediatrics. PMID 11533328
- Packer L et al. (1995) alpha-Lipoic acid as a biological antioxidant. Free Radic Biol Med. PMID 7649494
- Bianco AC et al. (2006) Deiodinases: implications of the local control of thyroid hormone action. J Clin Invest. PMID 17016550
- Heirman I et al. (2006) Blocking tumor cell eicosanoid synthesis by GP x 4 impedes tumor growth and malignancy. Free Radic Biol Med. PMID 16413410
- Gladyshev VN et al. (1998) A new human selenium-containing protein. Purification, characterization, and cDNA sequence. J Biol Chem. PMID 9535873
- Youssef D et al. (2008) Fructosamine--an underutilized tool in diabetes management: case report and literature review. Tenn Med. PMID 19024248
- Ye Y et al. (2004) A membrane protein complex mediates retro-translocation from the ER lumen into the cytosol. Nature. PMID 15215856
- Schumm K et al. (2006) Regulation of p53 tumour suppressor target gene expression by the p52 NF-kappaB subunit. EMBO J. PMID 16990795
- Kamagate A et al. (2008) FoxO1 integrates insulin signaling to VLDL production. Cell Cycle. PMID 18927507
- Huijghebaert SM et al. (1986) Influence of the amino acid moiety on deconjugation of bile acid amidates by cholylglycine hydrolase or human fecal cultures. J Lipid Res. PMID 2876046
- Li YC et al. (2008) Structures of prostacyclin synthase and its complexes with substrate analog and inhibitor reveal a ligand-specific heme conformation change. J Biol Chem. PMID 18032380
- Laden BP et al. (2000) Cloning, heterologous expression, and enzymological characterization of human squalene monooxygenase. Arch Biochem Biophys. PMID 10666321
- Sneddon AA et al. (2003) Regulation of selenoprotein GPx4 expression and activity in human endothelial cells by fatty acids, cytokines and antioxidants. Atherosclerosis. PMID 14642406
- Ma Y et al. (2008) Association between dietary fiber and markers of systemic inflammation in the Women's Health Initiative Observational Study. Nutrition. PMID 18562168
- Hink HU et al. (2002) Peroxidase properties of extracellular superoxide dismutase: role of uric acid in modulating in vivo activity. Arterioscler Thromb Vasc Biol. PMID 12231557
- Selhub J. (1999) Homocysteine metabolism. Annu Rev Nutr. PMID 10448523
- Cali JJ et al. (1991) Characterization of human sterol 27-hydroxylase. A mitochondrial cytochrome P-450 that catalyzes multiple oxidation reaction in bile acid biosynthesis. J Biol Chem. PMID 1708392
- Karthikeyan S et al. (2003) Ligand binding-induced conformational changes in riboflavin kinase: structural basis for the ordered mechanism. Biochemistry. PMID 14580199
- . PMID 8301225